Schematic of Spore Germination Signaling Pathways
Sporulation and Germination in Clostridial Pathogens. Aimee Shen, et al. Microbiol Spectr. ;7(6):10.1128/microbiolspec.GPP3-0017-2018. PMC6927485, F7

Germinants that are sensed by B. subtilis, C. botulinum, C. perfringens, and C. difficile are shown in dark blue; C. botulinum Group I and III germinants are shown in the brackets (and includes L-Ala). Amino acid and calcium ion co-germinants are not pictured for C. difficile (, , ). Germinant receptors are shown in green. The signaling pathway between B. subtilis and C. botulinum Groups 1 and III (far left) differs from the other clostridial organisms mainly with respect to cortex hydrolase (shown in orange) activation mechanisms, with SleC being activated by proteolytic cleavage by Csp proteases, and the CwlJ and SleB cortex hydrolases being activated by directly or indirectly by DPA release. Accordingly, the order of cortex hydrolysis and DPA release via SpoVAC differs between these two types of mechanisms. C. botulinum Group II and IV encode germinant receptors with variable numbers of A and B components. Adapted from ().

Candidate Homo sapiens genes, from OCR of the figure and alias matching: GZMB
